Possible Homo sapiens genes, matched automatically to the figure's text: PTPN1, NFKB1, CHUK, IKBKB, IKBKG, IKBKE, TBK1, MAPK8, MAPK9, MAPK10, PRRT2, PRKCA, PRKCB, PRKCD, PRKCE, PRKCG, PRKCH, PRKCI, PRKCQ, PRKCZ, PRKD3, NEUROD1, HNF1B

Caption: Possible mechanisms of catechins improving insulin resistance. Adiposity or inflammatory cytokines may lead to inflammation, oxidative stress and endoplasmic reticulum (ER) stress inside the cell. All of these stresses activate c-Jun N-terminal protein kinase (JNK), inhibitory κB Kinase (IKK), and the protein kinase C (PKC) signaling pathway, by which the function of insulin receptor substrates 1 (IRS1) is suppressed, decreasing its capacity to regulate downstream events in the insulin cascade. In addition, protein tyrosine phosphatase 1B (PTP1B) will be up-regulated by the activated IKK/NF-κB signaling pathway. This response will result in dephosphorylation and inactivation of the insulin receptor (IR) and insulin receptor substrates 1. Catechins have been confirmed to change the oxidative stress events by inhibiting the ROS production of mitochondria, resulting in inhibiting the activation of a series of intracellular signal pathways and reducing the occurrence of insulin resistance. Red solid arrows indicate upregulation or activation, black solid lines indicate inhibition, black broken lines indicate inhibition of catechins.
Paper: A Comprehensive Review on Beneficial Effects of Catechins on Secondary Mitochondrial Diseases. Baoyi Chen, et al. Int J Mol Sci. 2022 Oct;23(19):11569. PMC9569714, F3
Pathway figure: Comprehensive Review on Beneficial Effects of Catechins on Secondary Mitochondrial Diseases
